clockb (ZFIN:ZDB-GENE-030408-2)
GO-CAM causal activity model. Organism: Danio rerio.

Annotated activities:
- clockb acts causally upstream of or within photoperiodism [expression pattern: PMID 12354100]
- clockb acts causally upstream of or within response to light stimulus [genetic interaction: PMID 15657039]
- clockb acts causally upstream of or within circadian rhythm [genetic interaction: PMID 15657039]
- clockb has protein binding [physical interaction: PMID 17785416]